Glycan: (GlcNAc)3 (LFuc)2 (Man)3
KEGG glycan G05477

[Properties]
  Mass: 1406.3
  Composition: (GlcNAc)3 (LFuc)2 (Man)3

[Reactions]
  G05477 + H2O <=> G10920 + N-Acetyl-D-glucosamine (R11317, EC 3.2.1.52)
  GDP-L-fucose + G10770 <=> GDP + G05477 (R11318, EC 2.4.1.214)

[Pathways]
  Various types of N-glycan biosynthesis (map00513)
  Metabolic pathways (map01100)

[Cross-references]
  CCSD
  GlyTouCan: G31416KB
  JCGGDB: JCGG-STR011695
